Enzyme: [Co(II) methylated amine-specific corrinoid protein] reductase
EC 1.16.99.1
Class: Oxidoreductases > Oxidizing metal ions > With unknown physiological acceptors
Systematic name: acceptor:[cobalt(II) methylated amines-specific corrinoid protein] oxidoreductase (ATP-hydrolysing)

Reaction
- (1) ATP + a [Co(II) methylamine-specific corrinoid protein] + reduced acceptor + H2O = ADP + phosphate + a [Co(I) methylamine-specific corrinoid protein] + acceptor
- (2) ATP + a [Co(II) dimethylamine-specific corrinoid protein] + reduced acceptor + H2O = ADP + phosphate + a [Co(I) dimethylamine-specific corrinoid protein] + acceptor
- (3) ATP + a [Co(II) trimethylamine-specific corrinoid protein] + reduced acceptor + H2O = ADP + phosphate + a [Co(I) trimethylamine-specific corrinoid protein] + acceptor

Substrates
- ATP; [Co(II) methylamine-specific corrinoid protein]; reduced acceptor; H2O; [Co(II) dimethylamine-specific corrinoid protein]; [Co(II) trimethylamine-specific corrinoid protein]

Products
- ADP; phosphate; [Co(I) methylamine-specific corrinoid protein]; acceptor; [Co(I) dimethylamine-specific corrinoid protein]; [Co(I) trimethylamine-specific corrinoid protein]

Comment
- Methyltrophic corrinoid proteins must have the cobalt atom in the active cobalt(I) state to become methylated. Because the cobalt(I)/cobalt(II) transformation has a very low redox potential the corrinoid cofactor is subject to adventitious oxidation to the cobalt(II) state, which renders the proteins inactive. This enzyme, characterized from the methanogenic archaeon Methanosarcina barkeri, reduces cobalt(II) back to cobalt(I), restoring activity. The enzyme acts on the corrinoid proteins involved in methanogenesis from methylamine, dimethylamine, and trimethylamine, namely MtmC, MtbC, and MttC, respectively. While in vitro the enzyme can use Ti(III)-citrate as the electron donor, the in vivo donor is not known. The enzyme from Methanosarcina barkeri contains a C-terminal [4Fe-4S] ferredoxin-like domain.

Orthologs
- [Co(II) methylated amine-specific corrinoid protein] reductase (ramA, K16183)

History
- EC 1.16.99.1 created 2021

References
- Ferguson T et al. RamA, a protein required for reductive activation of corrinoid-dependent methylamine methyltransferase reactions in methanogenic archaea. J Biol Chem 284:2285-95 (2009) PMID:19043046
- Durichen H et al. Redox potential changes during ATP-dependent corrinoid reduction determined by redox titrations with europium(II)-DTPA. Protein Sci 28:1902-1908 (2019) PMID:31359509
